CRTC2: pathway-derived functional interactions
Reactome functional interaction network. Organism: Homo sapiens.

- CRTC2 acts on and is inhibited (-) by [activation, inhibition] HDAC3, NCOR1, NR1D1.
- CRTC2 is acted on by [activation] SFN, SIK1, SIK2, SIK3, YWHAB, YWHAE, YWHAG, YWHAH, YWHAQ, YWHAZ.
- CRTC2 is acted on by [expression control] ELF1, ETS1, SIX5.
- CRTC2 is functionally linked, without direction, to [same complex] CREB1.
- CRTC2 is functionally linked, without direction, to [same reaction] ATF2, MEF2C, MEF2D, PPARGC1A.